Organism: Homo sapiens
Source: CollecTRI2
Regulator class: DNA-binding transcription factor
Content: signed links from curated resources and from text mining of abstracts (ExTRI2); counts in brackets are statements of an increase or a decrease

Activated targets (3):
- DNAJC3 (DnaJ heat shock protein family (Hsp40) member C3): ExTRI2; PMID 9447982, 12269832
- IFNA1 (interferon alpha 1): ExTRI2; PMID 21910972
- RIGI (RNA sensor RIG-I): ExTRI2 (2 up, 0 down); PMID 21910972

Repressed targets (1):
- EIF2AK2 (eukaryotic translation initiation factor 2 alpha kinase 2): ExTRI2 (1 up, 4 down); PMID 9447982, 21910972

Regulator: THAP12 (THAP domain containing 12)
